A compound

[Properties]
- Formula: C6H5FO4
- Exact mass: 160.0172
- Mol weight: 160.10

[Reactions]
- 3-Fluoro-cis,cis-muconate <=> this compound (R08116, EC 5.5.1.1)
- this compound + H2O <=> 2-Maleylacetate + Hydrofluoric acid (R08121, EC 3.1.1.45)

[Pathways]
- Fluorobenzoate degradation (map00364)
- Metabolic pathways (map01100)
- Microbial metabolism in diverse environments (map01120)

This compound is 4-Fluoromuconolactone.
KEGG compound C16476

[Cross-references]
- PubChem: 47205772
- ChEBI: 80518
- J-GLOBAL: J316.367I
